Purine and Pyrimidine Biosynthesis in an organism that the file does not name
Subsystem of Published model iMP429_fixed, a genome-scale metabolic model of an organism that the file does not name. It holds 19 reactions and 22 genes.
The model file names no subsystems; reactions are grouped by the subsystem or pathway that their identifiers have in BiGG, VMH, KEGG or MetaCyc, so a group may be only a fragment of its pathway.

- (S)-2-[5-Amino-1-(5-phospho-D-ribosyl)imidazole-4-carboxamido]succinate <=> 5-Amino-1-(5-Phospho-D-ribosyl)imidazole-4-carboxamide + Fumarate in the cytosol. adenylosuccinate lyase (EC 4.3.2.2), encoded by stu0045.
- 10-Formyltetrahydrofolate + 5-Amino-1-(5-Phospho-D-ribosyl)imidazole-4-carboxamide <=> 5-Formamido-1-(5-phospho-D-ribosyl)imidazole-4-carboxamide + 5,6,7,8-Tetrahydrofolate in the cytosol. phosphoribosylaminoimidazolecarboxamide formyltransferase (EC 2.1.2.3), encoded by stu0035.
- H2O + IMP <=> 5-Formamido-1-(5-phospho-D-ribosyl)imidazole-4-carboxamide in the cytosol. IMP cyclohydrolase (EC 2.1.2.3, 3.5.4.10), encoded by stu0035.
- 10-Formyltetrahydrofolate + N1-(5-Phospho-D-ribosyl)glycinamide <=> N2-Formyl-N1-(5-phospho-D-ribosyl)glycinamide + proton + 5,6,7,8-Tetrahydrofolate in the cytosol. phosphoribosylglycinamide formyltransferase (EC 2.1.2.2), encoded by stu0034.
- ATP(4-) + N2-Formyl-N1-(5-phospho-D-ribosyl)glycinamide + L-Glutamine + H2O => ADP + 2-(Formamido)-N1-(5-phospho-D-ribosyl)acetamidine + L-Glutamate + 2 proton + hydrogenphosphate in the cytosol. phosphoribosylformylglycinamidine synthase (EC 6.3.5.3), encoded by stu0031.
- ATP(4-) + 2-(Formamido)-N1-(5-phospho-D-ribosyl)acetamidine => ADP + 5-amino-1-(5-phospho-D-ribosyl)imidazole + proton + hydrogenphosphate in the cytosol. phosphoribosylaminoimidazole synthetase (EC 6.3.3.1), encoded by stu0033.
- N6-(1,2-Dicarboxyethyl)-AMP <=> AMP + Fumarate in the cytosol. adenylsuccinate lyase (EC 4.3.2.2), encoded by stu0045.
- L-Aspartate + Carbamoyl phosphate => N-Carbamoyl-L-aspartate + proton + hydrogenphosphate in the cytosol. aspartate carbamoyltransferase (EC 2.1.3.2), encoded by stu0525.
- (S)-Dihydroorotate + H2O <=> N-Carbamoyl-L-aspartate + proton in the cytosol. dihydroorotase (EC 3.5.2.3), encoded by stu1054.
- ATP(4-) + L-Glutamine + H2O + UTP => ADP + CTP + L-Glutamate + 2 proton + hydrogenphosphate in the cytosol. CTP synthase glutamine (EC 6.3.4.2), encoded by stu0134.
- proton + Orotidine 5'-phosphate => CO2 + UMP in the cytosol. orotidine 5 phosphate decarboxylase (EC 4.1.1.23), encoded by stu0967.
- Orotidine 5'-phosphate + Diphosphate <=> Orotate + 5-Phospho-alpha-D-ribose 1-diphosphate in the cytosol. orotate phosphoribosyltransferase (EC 2.4.2.10), encoded by stu0968.
- L-Glutamine + H2O + 5-Phospho-alpha-D-ribose 1-diphosphate => L-Glutamate + Diphosphate + 5-Phospho-beta-D-ribosylamine in the cytosol. glutamine phosphoribosyldiphosphate amidotransferase (EC 2.4.2.14), encoded by stu0032.
- alpha-D-Ribose 5-phosphate + Uracil <=> H2O + Pseudouridine 5'-phosphate in the cytosol. yUMP synthetase, encoded by stu0995 or stu1456 or stu1505 or stu0522 or stu0211 or stu0122 or stu0262.
- L-Aspartate + GTP + IMP => N6-(1,2-Dicarboxyethyl)-AMP + GDP + 2 proton + hydrogenphosphate in the cytosol. adenylosuccinate synthetase (EC 6.3.4.4), encoded by stu1940.
- dATP + GMP <=> dADP + GDP in the cytosol. guanylate kinase GMPdATP (EC 2.7.4.8), encoded by stu1431.
- GMP + 2 proton + Nicotinamide adenine dinucleotide phosphate - reduced => IMP + Nicotinamide adenine dinucleotide phosphate + Ammonium in the cytosol. GMP reductase (EC 1.7.1.7), encoded by stu2016.
- H2O + IMP + Nicotinamide adenine dinucleotide => proton + Nicotinamide adenine dinucleotide - reduced + Xanthosine 5'-phosphate in the cytosol. IMP dehydrogenase (EC 1.1.1.205), no gene assigned.
- ATP(4-) + L-Glutamine + H2O + Xanthosine 5'-phosphate => AMP + L-Glutamate + GMP + 2 proton + Diphosphate in the cytosol. GMP synthase glutamine hydrolysing (EC 6.3.5.2), encoded by stu0886.

Genes: stu0045, stu1940, stu0035, stu0525, stu0134, stu1054, stu0034, stu1431, stu0032, stu2016, stu0886, stu0967, stu0968, stu0033, stu0031, stu0995, stu1456, stu1505, stu0522, stu0211, stu0122, stu0262